Pathway: selenocysteinyl-tRNA(Sec) biosynthesis
Organism: Idiomarina loihiensis (strain ATCC BAA-735 / DSM 15497 / L2-TR)

Class: Aminoacyl-tRNA biosynthesis

Sub-pathway: L-seryl-tRNA(Sec) from L-serine and tRNA(Sec)
Step 1 of 1: Serine--tRNA ligase, gene serS (IL0663), UniProt Q5R0B0, EC 6.1.1.11
  tRNA(Ser) + L-serine + ATP = L-seryl-tRNA(Ser) + AMP + diphosphate + H(+) [RHEA:12292]
  tRNA(Sec) + L-serine + ATP = L-seryl-tRNA(Sec) + AMP + diphosphate + H(+) [RHEA:42580]
  Location: Cytoplasm
  Function: Catalyzes the attachment of serine to tRNA(Ser). Is also able to aminoacylate tRNA(Sec) with serine, to form the misacylated tRNA L-seryl-tRNA(Sec), which will be further converted into selenocysteinyl-tRNA(Sec).
  Evidence for the pathway: by sequence model
